Ortholog: spondin-2
KEGG ortholog K24428
Symbol: SPON2

Genes in model organisms:
* Homo sapiens (human): SPON2
* Drosophila melanogaster (fruit fly): mspo
